A pathway in Rattus norvegicus.


Also drawn, without a connecting line: (Esr2, Esr1); (Vdr, Nr1i2, Nr1i3); (Ppard, Pparg, Ppara); (Nr2f2, Nr2f1, Nr2f6); (Thrb, Thra); (Rxrb, Rxrg, Rxra); (Esrra, Esrrb); (RARB, Rarg, Rara); (Rorc, Rora, Ror1); (Nr1h2, Nr1h3); (Nr4a2, Nr4a1); (Nr5a2, Nr5a1); NR1D2; Nr0b1; Hnf4a; Nr2c2; NR2E1; Nr3c1; Pgr; Ar

Genes and proteins (38): Rxrb, Esrra, Rarb, Nr3c1, Nr5a2, Nr2c2, Rarg, Nr4a2, Ar, Pgr, Nr2e1, Nr2f2, Vdr, Nr5a1, Thrb, Nr1d2, Thra, Rorc, Rxrg, Rora, Ppard, Nr2f1, Pparg, Ror1, Nr0b1, Nr4a1, Rxra, Esr2, Nr1h2, Nr1h3, Rara, Esr1, Nr1i2, Nr2f6, Ppara, Hnf4a, Esrrb, Nr1i3

Pathway name: Nuclear receptors
Organism: Rattus norvegicus. WikiPathways WP217.
This pathway was inferred from Homo sapiens pathway WP170(r21037)] with a 92% conversion rate.
Classified as: transcription factor mediated signaling pathway

Nuclear receptors are a class of proteins found within the interior of cells that are responsible for sensing the presence of steroid and thyroid hormones and certain other molecules. In response, these receptors work in concert with other proteins to regulate the expression of specific genes thereby controlling the development, homeostasis, and metabolism of the organism. Nuclear receptors have the ability to directly bind to DNA and regulate the expression of adjacent genes, hence these receptors are classified as transcription factors. The regulation of gene expression by nuclear receptors only happens when a liganda molecule which affects the receptor's behavioris present. More specifically, ligand binding to a nuclear receptor results in a conformational change in the receptor which in turn activates the receptor resulting in up-regulation of gene expression. A unique property of nuclear receptors which differentiate them from other classes of receptors is their ability to directly interact with and control the expression of genomic DNA. Consequently nuclear receptors play key roles in both embryonic development and adult homeostasis.
Source: Wikipedia

Diagram labels: NR1 SUPERFAMILY; NR0 SUPERFAMILY; Thyroid Receptor; Retinoic Acid Receptor; Peroxisome Proliferator; Orphan Nuclear; Orphan Receptor; Activated Receptor; Receptor; Nuclear Receptor ROR; Oxysterols Receptor; Vitamin D3 Receptor; NR2 SUPERFAMILY; Hepatocyte Nuclear Factor; Retinoic Acid Receptor RXR; Orphan Nuclear Receptor; Coup Transcription Factor; Nuclear receptor TLX; NR3 SUPERFAMILY; NR4 SUPERFAMILY; NR5 SUPERFAMILY; Estrogen Receptor; Steroid Hormone Receptor; Glucocorticoid Receptor; Steroidogenic Receptor; Progesterone Receptor; Androgen Receptor
References:
- Nagy L et al. (2006) Twenty years of nuclear receptors: Conference on Nuclear Receptors: from Chromatin to Disease. EMBO Rep. PMID 16729019